Organism: Mus musculus
Source: DIANA-TarBase (part 1 of 2)

Targets supported by HITS-CLIP (5889):
0610030E20Rik, 1110004F10Rik, 1110038F14Rik, 1110059G10Rik, 1500011B03Rik, 1600012H06Rik, 1600014C10Rik, 1700010I14Rik, 1700025G04Rik, 1700066M21Rik, 1700123O20Rik, 1810030O07Rik, 2310022A10Rik, 2310022B05Rik, 2310033P09Rik, 2310057M21Rik, 2410004B18Rik, 2510009E07Rik, 2510039O18Rik, 3110040N11Rik, 3425401B19Rik, 4833420G17Rik, 4833439L19Rik, 4921504E06Rik, 4921524J17Rik,
4930453N24Rik, 4930503L19Rik, 4930523C07Rik, 5730409E04Rik, 5730455P16Rik, 6030458C11Rik, 6430571L13Rik, 9930111J21Rik1, A130010J15Rik, A930004D18Rik, Aaas, Aacs, Aak1, Aamp, Aar2, Aars1, Aars2, Aatf, Abca1, Abca3, Abcb10, Abcb7, Abcb8, Abcc1, Abcc4,
Abcc5, Abcc8, Abcd1, Abcd2, Abcd3, Abcf1, Abcg1, Abcg3, Abhd10, Abhd13, Abhd16a, Abhd17c, Abhd18, Abhd2, Abhd5, Abhd8, Abi1, Abi2, Abl1, Abl2, Ablim1, Abr, Abracl, Abraxas1, Abraxas2,
Acaa1a, Acaa2, Acaca, Acacb, Acad11, Acad12, Acad8, Acadsb, Acadvl, Acap2, Acat1, Acat2, Acat3, Acbd3, Acbd5, Acbd7, Ace, Acer2, Acer3, Acin1, Acly, Aco2, Acot13, Acot2, Acot8,
Acot9, Acox1, Acp2, Acp6, Acsf2, Acsl1, Acsl3, Acsl4, Acss1, Acta2, Actb, Actg1, Actl6a, Actn1, Actn2, Actn4, Actr10, Actr1a, Actr2, Actr3, Actr6, Actr8, Acvr1, Acvr1b, Acvr2a,
Acyp2, Adam10, Adam17, Adam19, Adam1a, Adam22, Adam8, Adam9, Adamts15, Adamts6, Adamts9, Adamtsl3, Adar, Adarb1, Adck5, Adcy6, Adcy7, Add1, Add3, Adgre1, Adgre5, Adgrf5, Adgrg1, Adgrl1, Adh5,
Adhfe1, Adipor1, Adipor2, Adk, Adm, Adnp, Adnp2, Ado, Adora2a, Adprh, Adprm, Adrb2, Adss1, Aebp2, Afap1l1, Afdn, Aff1, Aff3, Aff4, Afg2a, Afg3l1, Afg3l2, Afp, Aftph, Agap2,
Agbl5, Agfg1, Agfg2, Agl, Ago1, Ago2, Ago3, Ago4, Agpat5, Agps, Agtpbp1, Agtrap, Ahctf1, Ahcyl1, Ahcyl2, Ahdc1, Ahnak, Ahr, Ahsa1, Ahsa2, AI597479, AI837181, AI987944, Aida, Aifm1,
Aifm2, Aig1, Ajuba, Ak1, Ak2, Ak3, Ak4, Ak6, Akap1, Akap10, Akap11, Akap12, Akap13, Akap6, Akap9, Akirin2, Akna, Akr1c18, Akt1, Akt1s1, Akt2, Akt3, Aktip, Alad, Alcam,
Aldh16a1, Aldh2, Aldh3a2, Aldh4a1, Aldh5a1, Aldh6a1, Aldoa, Aldoart2, Aldob, Aldoc, Alg10, Alg11, Alg13, Alg2, Alg3, Alg5, Alg8, Alg9, Alkbh5, Alkbh8, Alox5ap, Alox8, Alpk2, Alpk3, Als2,
Alyref, Amd1, Amer1, Amfr, Amigo2, Ammecr1, Ammecr1l, Amn1, Amot, Ampd3, Amz2, Anapc1, Anapc10, Anapc11, Anapc2, Anapc4, Anapc5, Anapc7, Angel2, Angptl2, Ank, Ank1, Ank2, Ankfy1, Ankhd1,
Ankib1, Ankra2, Ankrd10, Ankrd11, Ankrd12, Ankrd13c, Ankrd17, Ankrd23, Ankrd27, Ankrd28, Ankrd33b, Ankrd40, Ankrd44, Ankrd49, Ankrd52, Ankrd6, Ankrd9, Anks1, Anln, Ano6, Anp32a, Anp32e, Anpep, Antxr2, Anxa1,
Anxa11, Anxa2, Anxa4, Anxa5, Anxa6, Aopep, Aox1, Ap1ar, Ap1b1, Ap1g1, Ap1m1, Ap1s1, Ap1s2, Ap2a2, Ap2b1, Ap3b1, Ap3d1, Ap3m1, Ap3s2, Ap4b1, Ap4e1, Ap5b1, Ap5m1, Ap5z1, Apaf1,
Apba1, Apbb1, Apbb1ip, Apbb2, Apbb3, Apc, Apex1, Apex2, Aph1b, Aph1c, Api5, Aplf, Aplp2, Apob, Apobec3, App, Appbp2, Appl1, Appl2, Aprt, Aqp11, Aqp7, Aqr, Ar, Arap1,
Arap2, Arb2a, Arc, Arel1, Arf1, Arf2, Arf3, Arf4, Arf6, Arfgap1, Arfgef1, Arfgef2, Arglu1, Arhgap1, Arhgap10, Arhgap11a, Arhgap12, Arhgap18, Arhgap19, Arhgap20, Arhgap21, Arhgap22, Arhgap24, Arhgap25, Arhgap26,
Arhgap35, Arhgap5, Arhgap9, Arhgdib, Arhgef10, Arhgef10l, Arhgef11, Arhgef12, Arhgef17, Arhgef18, Arhgef2, Arhgef3, Arhgef5, Arhgef6, Arhgef7, Arid1a, Arid1b, Arid2, Arid3b, Arid4a, Arid4b, Arid5b, Arih1, Ark2n, Arl14ep,
Arl15, Arl2bp, Arl4a, Arl4c, Arl5a, Arl5b, Arl6ip1, Arl6ip5, Arl6ip6, Arl8b, Armc1, Armc8, Armcx1, Armh3, Arnt, Arpc4, Arpc5, Arpin, Arrb1, Arrdc3, Art1, Art3, Arv1, Asah1, Asah2,
Asap1, Asap2, Asb15, Asb2, Asb3, Asb8, Ascc3, Asf1a, Asf1b, Ash1l, Ash2l, Asph, Aspm, Aspscr1, Asrgl1, Asxl1, Asxl2, Atad1, Atad2, Atad3a, Atad5, Atat1, Ate1, Atf1, Atf2,
Atf6, Atf7, Atf7ip, Atg12, Atg13, Atg14, Atg3, Atg4b, Atg5, Atg9a, Atl2, Atl3, Atm, Atmin, Atosa, Atosb, Atp10d, Atp11a, Atp11b, Atp11c, Atp13a3, Atp1a1, Atp1a2, Atp1b1, Atp1b3,
Atp2a2, Atp2b1, Atp2b4, Atp2c1, Atp5f1a, Atp5f1b, Atp5f1d, Atp5f1e, Atp5pb, Atp5pf, Atp6ap1, Atp6ap2, Atp6v0a1, Atp6v0a2, Atp6v0d1, Atp6v1a, Atp6v1b2, Atp6v1c1, Atp6v1h, Atp7a, Atp8b2, Atp8b4, Atp9b, Atr, Atrip,
Atrn, Atrx, Atxn1, Atxn10, Atxn1l, Atxn2, Atxn2l, Atxn3, Atxn7, Atxn7l1, Atxn7l3, Atxn7l3b, AU022252, AU040320, AU041133, Auh, Aup1, Aurkb, Avl9, AW209491, AW549877, Azin1, B230219D22Rik, B2m, B3gnt2,
B4galnt1, B4galt1, B4galt3, B4galt5, B4galt7, B9d2, Babam2, Bacc1, Bach1, Bach2, Bag2, Bag3, Bag6, Bahd1, Bambi, Banf1, Bard1, Batf3, Bax, Baz1a, Baz1b, Baz2a, Baz2b, Bbc3, Bbln,
Bbs1, Bbs12, Bbx, BC004004, BC005537, BC029722, BC037034, BC055324, Bcap29, Bcap31, Bcar3, Bcat1, Bccip, Bckdha, Bckdk, Bcl11a, Bcl11b, Bcl2, Bcl2l1, Bcl2l11, Bcl2l13, Bcl2l2, Bcl3, Bcl6, Bcl9,
Bclaf1, Bclaf3, Bcor, Bcorl1, Bdh1, Bdp1, Bend4, Bend5, Best3, Bet1, Bet1l, Bhlhb9, Bhlhe40, Bhlhe41, Bicd2, Bicral, Birc3, Birc6, Blcap, Blk, Blm, Blmh, Bloc1s5, Bloc1s6, Bltp1,
Bltp2, Bltp3b, Blvra, Blzf1, Bmf, Bmp2k, Bmpr1a, Bms1, Bnip1, Bnip2, Bnip3l, Bod1l, Bora, Bpnt2, Bptf, Braf, Brap, Brca1, Brca2, Brd1, Brd10, Brd2, Brd3, Brd4, Brd7,
Brd8, Bri3bp, Brip1, Brix1, Brms1l, Brpf1, Brpf3, Brwd1, Brwd3, Bscl2, Btaf1, Btbd10, Btbd6, Btbd7, Btbd8, Btd, Btg1, Btg2, Btg3, Btla, Bub1, Bzw1, Bzw2, C1d, C1galt1,
C1qa, C1qbp, C2cd3, C5ar2, C87436, C9orf72, Ca4, Cab39, Cabin1, Cables2, Cacfd1, Cacna1a, Cacna1c, Cacna1d, Cacnb2, Cacul1, Cadm1, Calcoco1, Calcrl, Calhm2, Calm1, Calr3, Calu, Camk1d, Camk2d,
Camk2g, Camk2n1, Camk4, Caml, Camsap2, Camta1, Camta2, Cand2, Canx, Cap2, Capg, Capn15, Capn2, Capn7, Capns1, Caprin1, Capza2, Capzb, Carf, Carm1, Carmil1, Cars1, Cars2, Casc3, Casd1,
Casp2, Casp3, Casp6, Casp8, Casp8ap2, Cast, Castor2, Casz1, Cat, Cav1, Cav2, Cavin2, Cavin3, Cavin4, Cbarp, Cbfa2t2, Cbfb, Cbl, Cblb, Cbll1, Cbr1, Cbr4, Cbx2, Cbx4, Cbx5,
Cbx6, Cbx8, Cc2d1b, Ccar1, Ccdc117, Ccdc126, Ccdc141, Ccdc146, Ccdc149, Ccdc167, Ccdc174, Ccdc18, Ccdc180, Ccdc186, Ccdc47, Ccdc50, Ccdc6, Ccdc71l, Ccdc82, Ccdc86, Ccdc88a, Ccdc88c, Ccdc93, Ccdc97, Ccl7,
Ccm2, Ccn1, Ccn2, Ccna2, Ccnb2, Ccnc, Ccnd2, Ccne1, Ccne2, Ccnf, Ccng1, Ccng2, Ccnh, Ccnj, Ccnk, Ccnl1, Ccnt1, Ccnt2, Ccny, Ccp110, Ccpg1, Ccr4, Ccr5, Ccr7, Ccsap,
Ccser2, Cct2, Cct3, Cct4, Cct5, Cct6a, Cct7, Cct8, Ccz1, Cd14, Cd164, Cd180, Cd2, Cd200, Cd200r1, Cd226, Cd247, Cd274, Cd28, Cd2ap, Cd2bp2, Cd300lb, Cd302, Cd34, Cd36,
Cd38, Cd3e, Cd4, Cd44, Cd47, Cd5, Cd53, Cd6, Cd72, Cd81, Cd82, Cd83, Cd84, Cd9, Cd96, Cd99l2, Cdadc1, Cdc14a, Cdc14b, Cdc23, Cdc25a, Cdc25b, Cdc27, Cdc34b, Cdc37,
Cdc37l1, Cdc40, Cdc42, Cdc42se1, Cdc42se2, Cdc50a, Cdc7, Cdc73, Cdca4, Cdca7, Cdca7l, Cdh2, Cdh8, Cdip1, Cdipt, Cdk1, Cdk12, Cdk13, Cdk14, Cdk16, Cdk17, Cdk18, Cdk19, Cdk2, Cdk4,
Cdk5r1, Cdk5rap2, Cdk6, Cdk8, Cdkal1, Cdkl4, Cdkl5, Cdkn1a, Cdkn1b, Cdkn2c, Cdnf, Cdon, Cdr2, Cds2, Cdyl, Cebpb, Cebpd, Cebpz, Cebpzos, Celf1, Celf2, Celsr1, Cemip2, Cenpc1, Cenpf,
Cenpi, Cenpk, Cenpl, Cenpq, Cenpt, Cenpw, Cep120, Cep128, Cep135, Cep170, Cep170b, Cep192, Cep290, Cep350, Cep41, Cep43, Cep44, Cep55, Cep57, Cep68, Cep76, Cep83, Cep85, Cep85l, Cep95,
Cep97, Cept1, Cerk, Cers2, Cers4, Cers5, Cers6, Cert1, Cetn2, Cetn3, Cfap36, Cfap77, Cfap97, Cfdp1, Cfl1, Cfl2, Cflar, Cggbp1, Cgrrf1, Chac1, Chaf1a, Champ1, Chchd1, Chchd10, Chchd2,
Chchd4, Chd1, Chd2, Chd4, Chd6, Chd7, Chd8, Chd9, Chek1, Chek2, Cherp, Chic1, Chic2, Chid1, Chka, Chlsn, Chm, Chml, Chmp1a, Chmp1b, Chmp1b2, Chmp2b, Chordc1, Chpf, Chpt1,
Chrm4, Chst14, Chst15, Chsy1, Chtf8, Chtop, Chuk, Ciao1, Ciao2a, Ciart, Cic, Cip2a, Cipc, Cirbp, Cisd1, Cisd2, Cit, Cited2, Ckap2, Ckap2l, Ckap4, Ckap5, Cks1b, Clasp1, Clasp2,
Clcc1, Clcf1, Clcn3, Clcn4, Clcn5, Clcn6, Clcn7, Cldn12, Cldnd1, Clec2i, Clec4d, Clic1, Clic4, Clint1, Clip1, Clip3, Clk1, Clk2, Clk3, Clk4, Cln3, Cln8, Clock, Clp1, Clptm1,
Clptm1l, Clpx, Clspn, Cltb, Cltc, Cluh, Clybl, Cmah, Cmc2, Cmip, Cmpk1, Cmtm3, Cmtm6, Cmtr2, Cmya5, Cnbp, Cndp2, Cnep1r1, Cnih1, Cnksr1, Cnksr3, Cnn3, Cnnm3, Cnot1, Cnot2,
Cnot4, Cnot6, Cnot6l, Cnot7, Cnot8, Cnot9, Cnp, Cnppd1, Cnst, Cntnap1, Cntrl, Coa3, Coa4, Coa5, Cobll1, Cog1, Cog3, Cog4, Cog5, Cog6, Cog7, Cog8, Coil, Col1a2, Col3a1,
Col4a5, Col6a1, Col6a2, Commd10, Comt, Copa, Copb1, Cope, Cops2, Cops3, Cops4, Cops5, Cops6, Cops8, Coq10a, Coq2, Coq5, Coq6, Coq7, Coq8a, Coq9, Corin, Coro1b, Coro6, Cotl1,
Cox10, Cox15, Cox17, Cox19, Cox6b2, Cox7a2, Cp, Cpap, Cpd, Cpeb2, Cpeb3, Cpeb4, Cped1, Cplane1, Cpne1, Cpne3, Cpne6, Cpox, Cpped1, Cpsf1, Cpsf2, Cpsf3, Cpsf6, Cpsf7, Cpt1a,
Cpt2, Cr1l, Crabp2, Cracr2a, Cramp1, Crbn, Creb1, Creb3l2, Creb5, Crebbp, Crebl2, Crebrf, Crebzf, Crem, Crim1, Crip2, Cript, Crk, Crkl, Crlf3, Crls1, Crnkl1, Crot, Crtc2, Cry2,
Crybg1, Crybg3, Cryzl1, Cs, Csde1, Cse1l, Csf1, Csf2rb2, Csf3r, Csk, Csnk1d, Csnk1g1, Csnk1g3, Csnk2a1, Csnk2b, Cspg4, Csrnp1, Cst3, Cst7, Cstf2, Cstf2t, Cstf3, Ctc1, Ctcf, Ctdsp2,
Ctdspl, Ctdspl2, Ctla4, Ctnna1, Ctnna3, Ctnnb1, Ctnnbl1, Ctnnd1, Ctps1, Ctps2, Ctr9, Ctsa, Ctsb, Ctsc, Ctsd, Cttnbp2nl, Cul1, Cul2, Cul3, Cul4a, Cul4b, Cul5, Cul7, Cux1, Cwc15,
Cwc22, Cwc27, Cwf19l2, Cx3cr1, Cxadr, Cxcl16, Cxcr4, Cxxc1, Cxxc5, Cyb561a3, Cyb561d1, Cyb5b, Cybb, Cybc1, Cyc1, Cyfip1, Cyfip2, Cyld, Cyp20a1, Cyp2r1, Cyp51, Cyp8b1, Cyria, Cyrib, Cyth1,
Cyth2, Cyth4, Cytip, Czib, D030056L22Rik, D16Ertd472e, D5Ertd579e, Daam1, Dab2, Dab2ip, Dad1, Dag1, Daglb, Dalrd3, Dap3, Dapk1, Dapk2, Dapp1, Dars1, Daxx, Dazap1, Dazap2, Dbf4, Dbr1, Dbt,
Dcaf1, Dcaf10, Dcaf11, Dcaf12, Dcaf13, Dcaf17, Dcaf6, Dcaf7, Dcaf8, Dchs1, Dck, Dclk2, Dclre1b, Dclre1c, Dcp1a, Dcp1b, Dcp2, Dcph1, Dctd, Dctn1, Dctn3, Dctn4, Dctn5, Dcun1d2, Dcun1d3,
Dcun1d4, Dda1, Ddb1, Ddhd1, Ddhd2, Ddi2, Ddit4, Ddr1, Ddx1, Ddx10, Ddx17, Ddx19a, Ddx23, Ddx24, Ddx28, Ddx39a, Ddx39b, Ddx3x, Ddx3y, Ddx42, Ddx46, Ddx5, Ddx54, Ddx55, Ddx6,
Decr1, Decr2, Dedd, Def6, Degs1, Dek, Dennd10, Dennd11, Dennd1a, Dennd1b, Dennd1c, Dennd2c, Dennd2d, Dennd4a, Dennd4c, Dennd5a, Dennd6a, Depdc5, Dera, Derl1, Derl2, Derpc, Des, Desi1, Desi2,
Det1, Dgat1, Dgcr2, Dgka, Dgke, Dgkh, Dgkz, Dguok, Dhcr24, Dhrs7, Dhrs7c, Dhx15, Dhx16, Dhx29, Dhx30, Dhx32, Dhx33, Dhx34, Dhx35, Dhx36, Dhx37, Dhx40, Dhx58, Dhx8, Dhx9,
Diablo, Diaph1, Diaph2, Diaph3, Dicer1, Dip2a, Dip2b, Dip2c, Dipk1a, Dipk2a, Dlat, Dlc1, Dld, Dlg1, Dlgap4, Dlst, Dmac2l, Dmd, Dmtf1, Dnaaf9, Dnaja2, Dnaja4, Dnajb1, Dnajb11, Dnajb12,
Dnajb14, Dnajb4, Dnajb5, Dnajb9, Dnajc1, Dnajc11, Dnajc13, Dnajc14, Dnajc16, Dnajc18, Dnajc21, Dnajc24, Dnajc28, Dnajc3, Dnajc5, Dnajc7, Dnajc9, Dnase1l3, Dnm1l, Dnm2, Dnmbp, Dnmt1, Dnmt3a, Dock10, Dock11,
Dock2, Dock4, Dock5, Dock8, Dock9, Dolpp1, Dop1a, Dot1l, Dpagt1, Dpf2, Dpf3, Dph2, Dph6, Dpp3, Dpp8, Dpp9, Dpy19l3, Dpy19l4, Dpysl2, Dr1, Dram1, Dram2, Drap1, Drd1, Drg1,
Drg2, Drosha, Dsc2, Dse, Dsel, Dsn1, Dsp, Dst, Dstn, Dstyk, Dtl, Dtnbp1, Dtwd1, Dtx3l, Dusp1, Dusp11, Dusp16, Dusp2, Dusp3, Dusp4, Dusp5, Dusp6, Dusp7, Dusp8, Dut,
Dvl1, Dync1h1, Dync1i2, Dync1li1, Dync1li2, Dync2h1, Dynll2, Dynlt2b, Dynlt3, Dyrk1a, Dyrk1b, Dyrk2, Dyrk3, Dysf, E130308A19Rik, E2f1, E2f2, E2f3, E2f4, E2f5, E2f8, Eaf1, Ebag9, Ebf3, Ebna1bp2,
Ebpl, Ecd, Ece1, Ech1, Ecm1, Ecpas, Ect2, Edem1, Edem2, Edem3, Ednra, Edrf1, Eea1, Eed, Eef1akmt2, Eef1akmt4, Eef2, Eefsec, Eeig1, Efcab14, Efhd2, Efl1, Efr3a, Egln1, Egln3,
Egr1, Egr2, Egr3, Ehbp1, Ehd2, Ehhadh, Ei24, Eif1a, Eif1ax, Eif1b, Eif2a, Eif2ak1, Eif2ak2, Eif2ak3, Eif2b2, Eif2b4, Eif2s1, Eif3a, Eif3b, Eif3c, Eif3d, Eif3e, Eif3i, Eif3k, Eif3l,
Eif4a2, Eif4b, Eif4e, Eif4e2, Eif4ebp1, Eif4ebp2, Eif4g1, Eif4g2, Eif4g3, Eif4h, Eif5a, Eif5b, Eipr1, Elavl1, Elf1, Elf2, Elf4, Elk3, Elk4, Ell, Ell2, Elmo1, Elmod2, Eloa, Elovl5,
Elovl6, Elp1, Elp2, Elp5, Emb, Emc1, Emc10, Emc2, Emc3, Emc4, Emd, Emg1, Eml3, Eml4, Emsy, Enc1, Endod1, Eng, Eno3, Enoph1, Enpp4, Enpp5, Ensa, Entpd1, Entpd5,
Entpd7, Entr1, Eogt, Eola1, Eomes, Ep300, Ep400, Epas1, Epb41, Epb41l2, Epb41l4b, Epc1, Epc2, Epcip, Ephb4, Ephx2, Eprs1, Eps15, Eral1, Erap1, Erbb4, Erbin, Erc1, Ercc3, Ercc6,
Ercc6l, Ercc6l2, Ercc8, Erg28, Ergic2, Eri1, Erich1, Erlin1, Ern1, Ero1a, Ero1b, Erp29, Erp44, Errfi1, Esco2, Esd, Esf1, Ess2, Esyt1, Esyt2, Etaa1, Etf1, Etfa, Etfbkmt, Etfdh,
Ethe1, Etnk1, Ets1, Ets2, Etv3, Etv6, Evi2, Evl, Exoc1, Exoc2, Exoc4, Exoc5, Exoc6, Exoc8, Exog, Exosc10, Exosc5, Exosc7, Exosc8, Exosc9, Ext1, Extl3, Eya3, Ezh1, Ezh2,
F11r, F2r, F2rl1, Faah, Faf1, Faf2, Faim, Fam107b, Fam111a, Fam114a1, Fam114a2, Fam117b, Fam120a, Fam133b, Fam13b, Fam162a, Fam168a, Fam168b, Fam169b, Fam174b, Fam193a, Fam199x, Fam20b, Fam216a, Fam219b,
Fam221a, Fam222b, Fam234b, Fam3c, Fam43a, Fam53a, Fam53c, Fam72a, Fam76b, Fam8a1, Fam91a1, Fam98a, Fancb, Fancd2, Fancf, Fanci, Far1, Farp2, Fars2, Farsb, Fasl, Fasn, Fastk, Fastkd2, Fastkd5,
Fat1, Fblim1, Fbln2, Fbn1, Fbrs, Fbrsl1, Fbxl14, Fbxl17, Fbxl20, Fbxl3, Fbxl4, Fbxl5, Fbxl9, Fbxo10, Fbxo11, Fbxo21, Fbxo22, Fbxo25, Fbxo28, Fbxo3, Fbxo30, Fbxo33, Fbxo40, Fbxo42, Fbxo45,
Fbxo48, Fbxo5, Fbxo6, Fbxo8, Fbxo9, Fbxw11, Fbxw2, Fbxw7, Fcf1, Fcho2, Fchsd2, Fech, Fem1b, Fem1c, Fen1, Fermt3, Fgd3, Fgd4, Fgd6, Fgf1, Fgf13, Fgf2, Fgfr1op2, Fgfrl1, Fggy,
Fgl2, Fh1, Fhip2a, Fhip2b, Ficd, Fig4, Fignl1, Filip1, Filip1l, Fip1l1, Fitm2, Fiz1, Fjx1, Fkbp15, Fkbp1a, Fkbp7, Fkbp8, Fkbp9, Fkrp, Fktn, Fli1, Flna, Flnb, Flnc, Flot2,
Flvcr2, Fmn1, Fmnl1, Fmnl2, Fmnl3, Fmo2, Fmr1, Fnbp1, Fnbp1l, Fnbp4, Fndc3a, Fndc3b, Fnip1, Fnip2, Fnta, Fntb, Focad, Folr2, Fos, Fosb, Fosl1, Fosl2, Foxj2, Foxj3, Foxk1,
Foxk2, Foxn2, Foxn3, Foxo1, Foxo3, Foxo4, Foxp1, Fpgt, Frat2, Frem2, Frg1, Frmd4b, Frmd5, Frmd8, Frrs1, Frs2, Fry, Fryl, Fsaf1, Fscn1, Fsd1l, Fstl1, Fth1, Ftsj1, Fubp1,
Fubp3, Fuca1, Fundc1, Fuom, Furin, Fus, Fut8, Fxr1, Fyb1, Fyco1, Fyn, Fyttd1, Fzd1, Fzd3, Fzd7, G2e3, G3bp2, G6pdx, Gab1, Gab2, Gabarap, Gabarapl1, Gabpa, Gabpb1, Gabpb2,
Gadd45a, Gadd45b, Gak, Galc, Galm, Galnt1, Galnt10, Galnt12, Galnt2, Galnt3, Gan, Ganab, Ganc, Gapvd1, Garem1, Garin3, Garre1, Gars1, Gart, Gas2l3, Gask1a, Gata3, Gata6, Gatad2a, Gatad2b,
Gatb, Gatd1, Gatm, Gbe1, Gbf1, Gbp2, Gbp2b, Gbp5, Gbp7, Gbp8, Gca, Gcc2, Gcfc2, Gclc, Gcnt1, Gdf11, Gdi1, Gdi2, Gemin4, Gemin7, Gen1, Get4, Gfi1, Gfm2, Gfod1,
Gfpt1, Ggct, Ggnbp2, Ghitm, Ghr, Gid4, Gid8, Gigyf1, Gigyf2, Gimap1, Gimap4, Gimap5, Gimap6, Gimap7, Ginm1, Gipr, Git1, Git2, Gja1, Gk, Gk5, Gla, Glcci1, Glce, Gle1,
Glg1, Glipr1, Glmn, Glod4, Glrx, Glrx5, Gls, Gls2, Glud1, Glul, Glyr1, Gm12185, Gm20390, Gm20517, Gm20604, Gm20695, Gm20716, Gm21981, Gm28035, Gm28305, Gm28635, Gm29427, Gm37240, Gm38431, Gm42715,
Gm42878, Gm45713, Gm45799, Gm45837, Gm49027, Gm49320, Gm49336, Gm49339, Gm49356, Gm49510, Gm50253, Gm50387, Gm52968, Gm8369, Gmcl1, Gmeb2, Gmfb, Gmnn, Gmpr, Gmpr2, Gmps, Gna12, Gna13, Gnai2, Gnai3,
Gnaq, Gnas, Gnb1, Gnb4, Gnb5, Gng12, Gnl1, Gnl3l, Gnpat, Gnpda1, Gnpda2, Gnpnat1, Gnptab, Gnptg, Gns, Golga1, Golga2, Golga4, Golgb1, Golm1, Golm2, Golph3, Golph3l, Golt1b, Gon4l,
Gopc, Gorasp2, Gosr1, Gosr2, Gpalpp1, Gpam, Gpat4, Gpatch11, Gpatch2, Gpatch2l, Gpatch8, Gpbp1, Gpcpd1, Gpd2, Gpi1, Gpkow, Gpm6b, Gpn3, Gpnmb, Gpr107, Gpr108, Gpr132, Gpr137b, Gpr146, Gpr157,
Gpr160, Gpr171, Gpr174, Gpr180, Gpr34, Gpr68, Gprin3, Gpsm2, Gramd1a, Gramd1c, Gramd2b, Gramd4, Grap2, Grb14, Grb2, Greb1l, Grhpr, Grk2, Grk6, Grpel1, Grsf1, Grtp1, Gse1, Gsk3a, Gsk3b,
Gskip, Gsn, Gspt1, Gsr, Gss, Gstcd, Gstm3, Gstm5, Gstm7, Gsto1, Gstp1, Gstt2, Gtf2a1, Gtf2b, Gtf2e1, Gtf2e2, Gtf2h1, Gtf2h2, Gtf2h5, Gtf2i, Gtf3a, Gtf3c3, Gtf3c4, Gtf3c6, Gtpbp2,
Gucd1, Gucy1b1, Guf1, Gusb, Gxylt1, Gyg1, Gys1, Gzf1, Gzma, Gzmb, H2-Ob, H2-T24, H3c11, H3c6, H3c8, H3f3b, H4c8, H6pd, Hacd3, Hadh, Hadha, Hadhb, Hand2, Hapstr1, Hat1,
Haus1, Haus3, Haus6, Haus8, Hba-a1, Hbegf, Hccs, Hcfc1, Hcfc2, Hcn2, Hdac2, Hdac3, Hdac4, Hdac7, Hdgfl3, Hdhd2, Hdhd5, Hdlbp, Heatr3, Heatr5a, Heatr5b, Heatr6, Heca, Hectd1, Hectd2,
Hectd3, Hectd4, Heg1, Helb, Hells, Helz, Helz2, Hemk1, Hemk2, Herc1, Herc2, Herc4, Herpud1, Herpud2, Hexa, Hexd, Hfe, Hgs, Hibadh, Hibch, Hic2, Hid1, Hif1a, Hif3a, Hinfp,
Hint1, Hint2, Hint3, Hip1, Hip1r, Hipk1, Hipk2, Hipk3, Hira, Hivep1, Hivep2, Hivep3, Hjurp, Hjv, Hk1, Hk2, Hltf, Hmbox1, Hmg20a, Hmg20b, Hmga2, Hmgb1, Hmgb2, Hmgcl, Hmgcr,
Hmgcs1, Hmgn1, Hmgxb4, Hmmr, Hmox1, Hmox2, Hnrnpa0, Hnrnpa2b1, Hnrnpab, Hnrnpc, Hnrnpdl, Hnrnph1, Hnrnph2, Hnrnph3, Hnrnpk, Hnrnpl, Hnrnpll, Hnrnpm, Hnrnpr, Hnrnpu, Hnrnpul1, Hnrnpul2, Homer1, Hook1, Hook3,
Hp1bp3, Hpgd, Hprt1, Hps1, Hps3, Hps5, Hpse, Hr, Hs2st1, Hs3st3b1, Hsbp1, Hsd17b10, Hsd17b11, Hsd17b12, Hsd17b4, Hsd17b7, Hsdl1, Hsdl2, Hsf2, Hsp90ab1, Hsp90b1, Hspa14, Hspa2, Hspa4, Hspa4l,
Hspa5, Hspa9, Hspb7, Hspg2, Hsph1, Htatsf1, Htra1, Htt, Hus1, Huwe1, Hvcn1, Hycc1, Hycc2, Iah1, Iars1, Iars2, Iba57, Ice1, Icmt, Icos, Id3, Ide, Idh1, Idh3a, Idh3g,
Ids, Idua, Ier2, Ier3, Ier5, Iffo2, Ifih1, Ifit1bl1, Ifnar1, Ifnar2, Ifngr1, Ifngr2, Ifrd1, Ifrd2, Ift122, Ift140, Ift20, Ift57, Ift70b, Ift81, Igbp1, Igf1, Igf1r, Igf2bp3, Igf2r,
Igsf23, Igsf8, Igsf9b, Igtp, Ik, Ikbke, Ikzf1, Ikzf2, Ikzf3, Ikzf4, Il10, Il10rb, Il12rb2, Il13, Il13ra1, Il15, Il17ra, Il17re, Il1r1, Il21, Il2ra, Il2rb, Il2rg, Il4ra, Il6ra,
Il6st, Il7r, Ildr1, Ilf2, Ilf3, Ilrun, Immt, Impa2, Impact, Inafm2, Ing1, Ing2, Ing4, Ing5, Inip, Ino80c, Ino80d, Inpp4a, Inpp4b, Inpp5a, Inpp5d, Inpp5k, Inppl1, Insig1, Insr,
Ints10, Ints12, Ints13, Ints2, Ints4, Ints5, Ints6, Ints6l, Ints7, Ints8, Ip6k1, Ipcef1, Ipmk, Ipo11, Ipo4, Ipo5, Ipo7, Ipo8, Ipo9, Ipp, Ippk, Iqcb1, Iqgap1, Iqgap2, Iqschfp,
Iqsec1, Irag1, Irag2, Irak3, Irak4, Ireb2, Irf2, Irf2bp2, Irf4, Irf5, Irf9, Irgm1, Irgm2, Irgq, Irs1, Irs2, Isg20l2, Isoc1, Ist1, Isyna1, Itch, Itfg1, Itga4, Itga5, Itga6,
Itga7, Itgae, Itgal, Itgav, Itgb1, Itgb1bp1, Itgb2, Itgb3, Itgb8, Itih1, Itk, Itm2a, Itm2b, Itpk1, Itpr1, Itpr2, Itpr3, Itprid2, Itpripl2, Itsn1, Itsn2, Ivns1abp, Iws1, Jade1, Jade2,
Jagn1, Jak1, Jak2, Jak3, Jarid2, Jazf1, Jcad, Jmjd1c, Jmy, Jpt1, Jrkl, Jun, Junb, Jund, Jup, Kank2, Kank3, Kansl1, Kansl1l, Kantr, Kars1, Kat2a, Kat2b, Kat6b, Kat7,
Kat8, Katnal1, Kbtbd11, Kbtbd2, Kbtbd6, Kbtbd7, Kbtbd8, Kcmf1, Kcnb1, Kcng2, Kcnj12, Kcnj2, Kcnk3, Kcnk6, Kcnn4, Kcnq1, Kctd1, Kctd10, Kctd12, Kctd12b, Kctd18, Kctd3, Kctd5, Kctd9, Kdelr1,
Kdelr2, Kdm1a, Kdm1b, Kdm2a, Kdm2b, Kdm3a, Kdm3b, Kdm4b, Kdm4c, Kdm5a, Kdm5b, Kdm5c, Kdm5d, Kdm6a, Kdm6b, Kdm7a, Kdr, Kdsr, Keap1, Khdc4, Khnyn, Khsrp, Kidins220, Kif11, Kif13a,
Kif13b, Kif14, Kif15, Kif16b, Kif18a, Kif1b, Kif1c, Kif20a, Kif22, Kif23, Kif2a, Kif3b, Kif4, Kif5b, Kifbp, Kitl, Klc1, Klf10, Klf11, Klf13, Klf2, Klf3, Klf4, Klf6, Klf7,
Klf9, Klhdc10, Klhdc3, Klhl12, Klhl15, Klhl18, Klhl2, Klhl20, Klhl21, Klhl24, Klhl28, Klhl3, Klhl30, Klhl40, Klhl42, Klhl7, Klhl8, Klhl9, Klk10, Kmt2a, Kmt2b, Kmt2c, Kmt2d, Kmt2e, Kmt5a,
Kmt5b, Knl1, Knop1, Knstrn, Kntc1, Kpna1, Kpna2, Kpna3, Kpna4, Krabd3, Kras, Kremen1, Krit1, Kti12, Ktn1, Kyat1, L2hgdh, L3mbtl3, Lactb2, Lag3, Lage3, Lair1, Lama2, Lama5, Lamb2,
Lamc1, Lamp1, Lamp2, Lamtor1, Lamtor4, Lancl1, Lancl2, Lancl3, Lap3, Laptm4a, Laptm5, Larp1, Larp1b, Larp4, Larp4b, Lars2, Las1l, Lats1, Lats2, Lax1, Lbh, Lbr, Lca5, Lck, Lclat1,
Lcmt2, Lcor, Lcorl, Lcp1, Lcp2, Ldah, Ldb1, Ldb3, Ldha, Ldhb, Ldlr, Ldlrad3, Ldlrap1, Lef1, Lefty1, Lekr1, Lemd1, Lemd3, Leprot, Leprotl1, Letm1, Letmd1, Lfng, Lgals3, Lgals7,
Lgals9, Lgalsl, Lgmn, Lhfpl2, Lif, Lig3, Lima1, Limch1, Limd2, Limk1, Limk2, Lims1, Lin52, Lin54, Lin7c, Lins1, Liph, Litaf, Lman1, Lman2, Lmbr1l, Lmbrd1, Lmbrd2, Lmna, Lmo7,
Lmod2, Lmtk2, Lnpep, Lnpk, Lnx2, Lonp1, Lonp2, Lonrf1, Lonrf3, Lpar6, Lpcat1, Lpcat3, Lpgat1, Lpin1, Lpin2, Lpl, Lpp, Lpxn, Lratd2, Lrba, Lrch1, Lrch3, Lrch4, Lrig1, Lrig2,
Lrp1, Lrp10, Lrp5, Lrp6, Lrp8, Lrpprc, Lrrc1, Lrrc14, Lrrc14b, Lrrc32, Lrrc40, Lrrc41, Lrrc42, Lrrc47, Lrrc58, Lrrc59, Lrrc8a, Lrrc8b, Lrrc8c, Lrrc8d, Lrrcc1, Lrrfip1, Lrrfip2, Lrrk2, Lsg1,
Lsm11, Lsm14a, Lsm14b, Lsm3, Lsm4, Lsm8, Lsp1, Lss, Lta4h, Ltap1, Ltb, Ltn1, Luc7l, Luc7l2, Luc7l3, Luzp1, Lxn, Ly6a, Ly6e, Ly75, Lypla1, Lyplal1, Lyset, Lyst, Lzts2,
M6pr, Macf1, Macir, Macrod1, Macroh2a1, Mad2l1, Maea, Maf, Maf1, Maff, Mafg, Maged1, Magoh, Magt1, Mak16, Malt1, Maml1, Maml2, Man1a, Man1a2, Man2a1, Man2c1, Manea, Maob, Map1a,
Map1b, Map1lc3a, Map2k1, Map2k3, Map2k4, Map2k7, Map3k1, Map3k11, Map3k12, Map3k13, Map3k14, Map3k2, Map3k20, Map3k3, Map3k4, Map3k5, Map3k8, Map4, Map4k3, Map4k4, Map4k5, Map7, Map7d1, Map9, Mapk1,
Mapk1ip1l, Mapk3, Mapk6, Mapk8, Mapk8ip3, Mapk9, Mapkapk3, Mapkapk5, Mapkbp1, Mapre2, Mapre3, Marchf2, Marchf5, Marchf6, Marchf7, Marcks, Marcksl1, Marf1, Mark2, Mark3, Mars1, Mars2, Marveld2, Maskbp3, Mast3,
Mast4, Mastl, Mat2a, Mat2b, Matr3, Mau2, Mb21d2, Mbd1, Mbd2, Mbd4, Mbd5, Mbd6, Mbip, Mblac2, Mbnl1, Mbnl2, Mbnl3, Mboat1, Mboat7, Mbtd1, Mbtps1, Mbtps2, Mccc1, Mcee, Mcf2l,
Mcfd2, Mcl1, Mcm10, Mcm2, Mcm3, Mcm4, Mcm7, Mcm9, Mcoln1, Mcph1, Mcrip1, Mctp2, Mcub, Mdc1, Mdfic, Mdh1, Mdh2, Mdm2, Mdm4, Mdn1, Me1, Me2, Me3, Meak7, Mecp2,
Med1, Med12, Med12l, Med13, Med13l, Med14, Med16, Med17, Med18, Med19, Med20, Med21, Med23, Med25, Med26, Med27, Med28, Med30, Med6, Mef2a, Mef2c, Mef2d, Meis2, Melk, Mepce,
Mesd, Metap1, Metap2, Metrnl, Mettl14, Mettl15, Mettl18, Mettl21a, Mettl5, Mettl8, Mex3c, Mex3d, Mfap3, Mfge8, Mfhas1, Mfn1, Mfn2, Mfsd1, Mfsd12, Mfsd6, Mga, Mgarp, Mgat2, Mgat4a, Mgat4b,
Mgll, Mgp, Mgrn1, Mia3, Mib1, Mical1, Mical2, Mical3, Micos13, Micu1, Micu2, Micu3, Mid1ip1, Mideas, Midn, Mief2, Mien1, Mier1, Mier2, Mier3, Miga1, Mims1, Mindy1, Mindy2, Mindy3,
Mink1, Minpp1, Mipep, Mis12, Miso1, Mitf, Mki67, Mkln1, Mknk2, Mkrn1, Mkrn2, Mks1, Mlf1, Mlh1, Mlh3, Mlkl, Mllt10, Mllt11, Mllt3, Mllt6, Mlxip, Mlycd, Mmaa, Mmachc, Mmadhc,
Mmd, Mme, Mmgt1, Mmp15, Mms19, Mms22l, Mmut, Mns1, Moap1, Mob1a, Mob1b, Mob2, Mob3a, Mob4, Mocs3, Mogs, Mon1b, Mon2, Morc2a, Morf4l2, Mosmo, Mospd2, Mov10, Mpc2, Mphosph8,
Mphosph9, Mpnd, Mpp1, Mpst, Mpv17, Mpzl2, Mre11a, Mrm3, Mroh1, Mrpl1, Mrpl13, Mrpl14, Mrpl15, Mrpl16, Mrpl18, Mrpl19, Mrpl22, Mrpl3, Mrpl30, Mrpl32, Mrpl33, Mrpl35, Mrpl38, Mrpl39, Mrpl46,
Mrpl50, Mrpl51, Mrpl52, Mrps10, Mrps17, Mrps18b, Mrps22, Mrps24, Mrps25, Mrps27, Mrps28, Mrps30, Mrps34, Mrps35, Mrps5, Mrps6, Mrps7, Mrps9, Mrrf, Mrs2, Mrtfa, Mrtfb, Ms4a4c, Ms4a6b, Ms4a6d,
Ms4a7, Msantd2, Msantd4, Msh2, Msh3, Msh6, Msi2, Msl1, Msl2, Msl3, Msl3l2, Msn, Msr1, Msrb1, Msrb2, mt-Co1, mt-Nd1, mt-Nd2, mt-Nd4, mt-Nd5, mt-Nd6, Mt1, Mta1, Mta2, Mtap

microRNA: mmu-miR-106b-5p
